PTGER2 (prostaglandin E receptor 2 (subtype EP2), 53kDa)
Signalling relations curated in SPIKE. Organism: Homo sapiens.

Member of: Rhodopsin-alpha (family)